# LRRK2 (leucine rich repeat kinase 2)

Organism: Homo sapiens
Source: PhosphoSitePlus regulatory sites

Modified sites with a known effect (18):
- S860 phosphorylation: EEGTASGsDGNFSED | function: enzymatic activity, inhibited; phosphorylation | note: inhibits Rab8 and Rab10 phosphorylation | PMID 35326469
- S910 phosphorylation: LVKKKSNsISVGEFY | function: protein stabilization; molecular association, regulation; ubiquitination; enzymatic activity, inhibited; intracellular localization; phosphorylation | protein binding: 14-3-3 beta (induced); 14-3-3 sigma (induced); 14-3-3 theta (induced); 14-3-3 zeta (induced); 14-3-3 epsilon (induced); 14-3-3 gamma (induced); 14-3-3 eta (induced) | note: inhibits Rab8 and Rab10 phosphorylation | PMID 20642453; 20659021; 21378983; 22004453; 24942733; 25009464; 32317922; 34144124; 35266954; 35326469
- S935 phosphorylation: NLQRHSNsLGPIFDH | function: protein stabilization; molecular association, regulation; ubiquitination; enzymatic activity, inhibited; intracellular localization; phosphorylation | protein binding: 14-3-3 beta (induced); 14-3-3 sigma (induced); 14-3-3 theta (induced); 14-3-3 zeta (induced); 14-3-3 epsilon (induced); 14-3-3 gamma (induced); 14-3-3 eta (induced) | note: inhibits Rab8 and Rab10 phosphorylation | PMID 20642453; 20659021; 21378983; 22004453; 24942733; 25009464; 32317922; 32601174; 34144124; 35266954; 35326469
- S955 phosphorylation: RKRKILSsDDSLRSS | function: protein stabilization; ubiquitination; enzymatic activity, inhibited; phosphorylation | note: induces dephosphorylation at autophosphorylation sites; inhibits Rab8 and Rab10 phosphorylation; inhibits ubiquitination | PMID 25009464; 34144124; 35326469
- S973 phosphorylation: SHMRHSDsISSLASE | function: protein stabilization; ubiquitination; enzymatic activity, inhibited; phosphorylation | note: induces dephosphorylation at autophosphorylation sites; inhibits Rab8 and Rab10 phosphorylation; inhibits ubiquitination | PMID 25009464; 34144124; 35326469
- S976 phosphorylation: RHSDSISsLASEREY | function: enzymatic activity, inhibited; phosphorylation | note: inhibits Rab8 and Rab10 phosphorylation | PMID 35326469
- S1292 phosphorylation: PNEMGKLsKIWDLPL | domain LRR_4 | function: intracellular localization; enzymatic activity, induced | process: cell growth, induced | PMID 23241745; 29212815
- T1343 phosphorylation: KLMIVGNtGSGKTTL | domain Roc | function: molecular association, regulation; protein conformation | protein binding: TUBB (disrupted) | PMID 21806997; 24275654
- T1348 phosphorylation: GNTGSGKtTLLQQLM | domain Roc | function: molecular association, regulation; protein conformation | note: induces protein destabilization due to unfavourable conformation; GTP binding, does not play a modulatory role on LRRK2 kinase activity | PMID 21806997; 21858031
- T1410 phosphorylation: STHPHFMtQRALYLA | domain Roc | function: molecular association, regulation; enzymatic activity, induced | protein binding: LRRK2 (induced) | note: T1410A mutation has a small effect on protein's dimerization, it reduces GTPase activity of LRRK2 | PMID 21060682
- S1444 phosphorylation: NIKARASsSPVILVG | domain Roc | function: molecular association, regulation; enzymatic activity, induced | protein binding: 14-3-3 beta (induced); 14-3-3 sigma (induced); 14-3-3 theta (induced); 14-3-3 zeta (induced); 14-3-3 epsilon (induced); 14-3-3 gamma (induced); 14-3-3 eta (induced) | PMID 24351927; 32317922
- T1491 phosphorylation: DYHFVNAtEESDALA | function: molecular association, regulation | protein binding: TUBB (disrupted) | PMID 24275654
- T1503 phosphorylation: ALAKLRKtIINESLN | function: molecular association, regulation; protein conformation; enzymatic activity, induced | other binding: Other (induced) | note: induces GTP binding, induces protein destabilization due to unfavourable conformation | PMID 21806997
- Y2018 phosphorylation: IIAKIADyGIAQYCC | domain Pkinase | function: phosphorylation | note: LRRK2 fragment (aa1327-2527)  carrying mutation Y2018F increases phosphorylation of Rab8a in vitro | PMID 34088839
- S2032 phosphorylation: CRMGIKTsEGTPGFR | domain Pkinase | function: enzymatic activity, induced | PMID 20595391
- T2035 phosphorylation: GIKTSEGtPGFRAPE | domain Pkinase | function: enzymatic activity, induced | PMID 20595391
- T2483 phosphorylation: NRKNTEGtQKQKEIQ | function: protein conformation | PMID 38305364
- T2524 phosphorylation: LAEKMRRtSVE____ | function: molecular association, regulation | protein binding: 14-3-3 beta (induced); 14-3-3 sigma (induced); 14-3-3 theta (induced); 14-3-3 zeta (induced); 14-3-3 epsilon (induced); 14-3-3 gamma (induced); 14-3-3 eta (induced) | PMID 32317922

Protein type: EC 2.7.11.1; KINASE; Kinase, protein; Protein kinase, Ser/Thr (non-receptor); Protein kinase, TKL
UniProt: Q5S007
